Characterised fungal biosynthetic genes: elsinochromes (FunBGCs)

Organism: Elsinoe fawcettii

Genes, in cluster order
- RDT1 (ABZ01830.1; 267 aa, +): short-chain dehydrogenase/reductase RDT1

References: PMID 18957608